Candidate Homo sapiens genes, from OCR of the figure and alias matching: GSK3B, CTNNB1, MYC, MAX

Paper: PMC3345192
Pathway figure: MYC on the Path to Cancer
